Canonical Wnt signaling pathway
Signed pathway graph from NCI-PID. Organism: Homo sapiens.
Genes (15): AMER1, APC, CAV1, CSNK1G1, CTNNB1, DVL1, FBXW11, FZD5, KLHL12, LRP6, NKD2, PI4K2A, PIP5K1B, RANBP3, WNT3A

- Axin2/GSK3beta is a complex of Axin2/APC/GSK3/beta catenin
- CSNK1G1 activates or gives rise to (+) WNT3A/LRP6/FZD5; WNT3A/LRP6/FZD5/DVL; WNT3A/LRP6/FZD5/DVL/Axin1/GSK3
- CAV1 activates or gives rise to (+) WNT3A/LRP6/FZD5
- CK1 epsilon-CK1 delta-CK1 alpha activates or gives rise to (+) Axin1/APC/GSK3/beta catenin
- FAM123B activates or gives rise to (+) Axin1/APC/GSK3/beta catenin
- FBXW11 activates or gives rise to (+) Axin1/APC/GSK3/beta catenin
- Axin1/APC/GSK3/beta catenin activates or gives rise to (+) Axin1/APC/GSK3/beta catenin
- Axin1/GSK3 is a complex of Axin1/APC/GSK3/beta catenin
- APC/beta catenin is a complex of Axin2/APC/GSK3/beta catenin, Axin1/APC/GSK3/beta catenin
- GRK5-GRK6 activates or gives rise to (+) WNT3A/LRP6/FZD5
- WNT3A/LRP6/FZD5 activates or gives rise to (+) WNT3A/LRP6/FZD5
- WNT3A/LRP6/FZD5/Axin1/GSK3 is a complex of Axin1/APC/GSK3/beta catenin, WNT3A/LRP6/FZD5
- KLHL12/Cul3/DVL is a complex of KLHL12/Cul3, DVL
- KLHL12/Cul3/DVL promotes (+) proteasomal ubiquitin-dependent protein catabolic process (process)
- NKD2/DVL is a complex of DVL, NKD2
- NKD2/DVL1 promotes (+) degradation (process)
- PI activates or gives rise to (+) PI-4-P
- PIP5K1B activates or gives rise to (+) PI-4-5-P2
- PP2A activates or gives rise to (+) CTNNB1
- RANBP3 activates or gives rise to (+) CTNNB1
- protein polymerization activates or gives rise to (+) WNT3A/LRP6/FZD5/DVL
- receptor clustering activates or gives rise to (+) WNT3A/LRP6/FZD5/DVL
- WNT3A/LRP6/FZD5/DVL is a complex of DVL, WNT3A/LRP6/FZD5
- WNT3A/LRP6/FZD5/DVL activates or gives rise to (+) PI4K2A; WNT3A/LRP6/FZD5/DVL
- WNT3A/LRP6/FZD5/DVL/Axin1/GSK3 is a complex of Axin1/APC/GSK3/beta catenin, Axin1/GSK3, WNT3A/LRP6/FZD5/DVL
- WNT3A/LRP6/FZD5/DVL/Axin1/GSK3 activates or gives rise to (+) WNT3A/LRP6/FZD5/DVL/Axin1/GSK3
- WNT3A/LRP6/FZD5/DVL/Axin1/GSK3/Axin1/GSK3 is a complex of Axin1/APC/GSK3/beta catenin, WNT3A/LRP6/FZD5/DVL/Axin1/GSK3
- APC is released or formed from APC/beta catenin, WNT3A/LRP6/FZD5, WNT3A/LRP6/FZD5/DVL, Axin1/APC/GSK3/beta catenin, WNT3A/LRP6/FZD5/DVL/Axin1/GSK3
- CTNNB1 is released or formed from SCF, APC/beta catenin, WNT3A/LRP6/FZD5, WNT3A/LRP6/FZD5/DVL, Axin2/APC/GSK3/beta catenin, WNT3A/LRP6/FZD5/DVL/Axin1/GSK3, Axin1/APC/GSK3/beta catenin
- CTNNB1 activates or gives rise to (+) CTNNB1
- CTNNB1 promotes (+) degradation (process)
- PI4K2A activates or gives rise to (+) PI-4-P
- PI-4-P activates or gives rise to (+) PI-4-5-P2
- PI-4-5-P2 activates or gives rise to (+) WNT3A/LRP6/FZD5/DVL